Ferric Oxide, Saccharated
Bos taurus, Comparative Toxicogenomics Database, MeSH D000077605

Ferric Oxide, Saccharated results in increased expression of protein:
- CASP3, CDKN1A, TP53 (PMID 16957011)

Ferric Oxide, Saccharated results in decreased expression of protein:
- BCL2 (PMID 16957011)

Interactions in context:
- Ferric Oxide, Saccharated results in increased cleavage of and results in increased activity of CASP3 protein (PMID 16957011)
